MNXR99201: Fatty-acid--CoA ligase (butanoate transport via vectoral Co-A coupling)

Reaction: PMF [side 1] + butanoyl-CoA [side 1] + diphosphate [side 1] + AMP [side 1] = PMF [side 2] + ATP [side 1] + butanoate [side 2] + CoA [side 1]
Mass and charge balanced. Transport between compartments.
Compounds:
- PMF (MNXM01; mnx:PMF), H, charge 1, SMILES [H+]
- butanoyl-CoA (MNXM1104300; chebi:57371), C25H38N7O17P3S, charge -4, SMILES CCCC(=O)SCCNC(=O)CCNC(=O)[C@H](O)C(C)(C)COP(=O)([O-])OP(=O)([O-])OC[C@H]1O[C@@H](N2C=NC3=C2N=CN=C3N)[C@H](O)[C@@H]1OP(=O)([O-])[O-]
- diphosphate (MNXM11; chebi:33019), HO7P2, charge -3, SMILES [H]OP(=O)([O-])OP(=O)([O-])[O-]
- AMP (MNXM728294; chebi:456215), C10H12N5O7P, charge -2, SMILES NC1=NC=NC2=C1N=CN2[C@@H]1O[C@H](COP(=O)([O-])[O-])[C@@H](O)[C@H]1O
- ATP (MNXM3; chebi:30616), C10H12N5O13P3, charge -4, SMILES NC1=NC=NC2=C1N=CN2[C@@H]1O[C@H](COP(=O)([O-])OP(=O)([O-])OP(=O)([O-])[O-])[C@@H](O)[C@H]1O
- butanoate (MNXM458; chebi:17968), C4H7O2, charge -1, SMILES CCCC(=O)[O-]
- CoA (MNXM727276; chebi:57287), C21H32N7O16P3S, charge -4, SMILES CC(C)(COP(=O)([O-])OP(=O)([O-])OC[C@H]1O[C@@H](N2C=NC3=C2N=CN=C3N)[C@H](O)[C@@H]1OP(=O)([O-])[O-])[C@@H](O)C(=O)NCCC(=O)NCCS

The same reaction in each source database:
- BiGG FACOAL40t2pp (Fatty-acid--CoA ligase (butanoate transport via vectoral Co-A coupling)): AMP C10H12N5O7P [cytosol] + Butanoyl-CoA [cytosol] + H+ [cytosol] + Diphosphate [cytosol] = ATP C10H12N5O13P3 [cytosol] + Coenzyme A [cytosol] + Butyrate (n-C4:0) [periplasm] + H+ [periplasm]
